# W-84
Type: synthetic organic

Targets:
M2 receptor [CHRM2] (allosteric modulator, negative; pKd 6.0-7.5; human; PMID 12815174, 15163212)
M2 receptor [CHRM2] (allosteric modulator, positive; pKi 7.6; human; PMID 12815174)